A KEGG ortholog group

Reactions catalysed
* L-Arginyl-tRNA(Arg) + Protein <=> tRNA(Arg) + L-Arginyl-protein (R03862)

Functional classification
* KEGG Orthology (KO) > Not Included in Pathway or Brite > Unclassified: metabolism > Enzymes with EC numbers
* Enzymes > 2. Transferases > 2.3  Acyltransferases > 2.3.2  Aminoacyltransferases > 2.3.2.8  arginyltransferase

Name of this ortholog: arginyl-tRNA---protein transferase
KEGG ortholog K21419
Symbol: ATEL1
EC: 2.3.2.8

Cross-references
* GO: 0004057

References
* Graciet E et al. Aminoacyl-transferases and the N-end rule pathway of prokaryotic/eukaryotic specificity in a human pathogen. Proc Natl Acad Sci U S A 103:3078-83 (2006) PMID:16492767
